Organism: Homo sapiens
Source: UbiBrowser, known E3 ligase substrates

Substrates (8):
- CDC34 (cell division cycle 34, ubiquitin conjugating enzyme): PMID 10851089
- CDKN1B (cyclin dependent kinase inhibitor 1B): PMID 23136067
- DEPTOR (DEP domain containing MTOR interacting protein): PMID 23136067
- HIF1A (hypoxia inducible factor 1 subunit alpha): PMID 23136067
- JUN (Jun proto-oncogene, AP-1 transcription factor subunit): PMID 23136067
- NF1 (neurofibromin 1): PMID 23136067
- NFKBIA (NFKB inhibitor alpha): PMID 23136067
- PMAIP1 (phorbol-12-myristate-13-acetate-induced protein 1): PMID 23136067

E3 family: Other
E3 ubiquitin ligase: SAG (S-antigen visual arrestin)
